Organism: Shigella flexneri

Sub-pathway: isopentenyl diphosphate from 1-deoxy-D-xylulose 5-phosphate
Step 1 of 6: 1-deoxy-D-xylulose 5-phosphate reductoisomerase, gene dxr (SF0163), UniProt Q83MD3, EC 1.1.1.267
  1-deoxy-D-xylulose 5-phosphate + NADPH + H(+) => 2-C-methyl-D-erythritol 4-phosphate + NADP(+) [RHEA:13717]
  Cofactors: Mg(2+), Mn(2+)
  Evidence for the pathway: by sequence model
Step 2 of 6: 2-C-methyl-D-erythritol 4-phosphate cytidylyltransferase, gene ispD (SF2770), UniProt Q7C093, EC 2.7.7.60
  2-C-methyl-D-erythritol 4-phosphate + CTP + H(+) = 4-CDP-2-C-methyl-D-erythritol + diphosphate [RHEA:13429]
  Evidence for the pathway: by sequence model
Step 3 of 6: 4-diphosphocytidyl-2-C-methyl-D-erythritol kinase, gene ispE (SF1211), UniProt Q83LD8, EC 2.7.1.148
  4-CDP-2-C-methyl-D-erythritol + ATP = 4-CDP-2-C-methyl-D-erythritol 2-phosphate + ADP + H(+) [RHEA:18437]
  Function: Catalyzes the phosphorylation of the position 2 hydroxy group of 4-diphosphocytidyl-2C-methyl-D-erythritol.
  Evidence for the pathway: by sequence model
Step 4 of 6: 2-C-methyl-D-erythritol 2,4-cyclodiphosphate synthase, gene ispF (SF2769), UniProt P62619, EC 4.6.1.12
  4-CDP-2-C-methyl-D-erythritol 2-phosphate = 2-C-methyl-D-erythritol 2,4-cyclic diphosphate + CMP [RHEA:23864]
  Cofactors: a divalent metal cation
  Evidence for the pathway: by sequence model
Step 5 of 6: 4-hydroxy-3-methylbut-2-en-1-yl diphosphate synthase (flavodoxin), gene ispG (SF2561), UniProt Q83K43, EC 1.17.7.3
  (2E)-4-hydroxy-3-methylbut-2-enyl diphosphate + oxidized [flavodoxin] + H2O + 2 H(+) = 2-C-methyl-D-erythritol 2,4-cyclic diphosphate + reduced [flavodoxin] [RHEA:43604]
  Cofactors: [4Fe-4S] cluster
  Function: Converts 2C-methyl-D-erythritol 2,4-cyclodiphosphate (ME-2,4cPP) into 1-hydroxy-2-methyl-2-(E)-butenyl 4-diphosphate.
  Evidence for the pathway: by sequence model
Step 6 of 6: 4-hydroxy-3-methylbut-2-enyl diphosphate reductase, gene ispH (SF0026), UniProt Q7UDT8, EC 1.17.7.4
  isopentenyl diphosphate + 2 oxidized [2Fe-2S]-[ferredoxin] + H2O = (2E)-4-hydroxy-3-methylbut-2-enyl diphosphate + 2 reduced [2Fe-2S]-[ferredoxin] + 2 H(+) [RHEA:24488]
  dimethylallyl diphosphate + 2 oxidized [2Fe-2S]-[ferredoxin] + H2O = (2E)-4-hydroxy-3-methylbut-2-enyl diphosphate + 2 reduced [2Fe-2S]-[ferredoxin] + 2 H(+) [RHEA:24825]
  Cofactors: [4Fe-4S] cluster
  Function: Catalyzes the conversion of 1-hydroxy-2-methyl-2-(E)-butenyl 4-diphosphate (HMBPP) into a mixture of isopentenyl diphosphate (IPP) and dimethylallyl diphosphate (DMAPP). Acts in the terminal step of the DOXP/MEP pathway for isoprenoid precursor biosynthesis.
  Evidence for the pathway: by sequence model

Pathway: isopentenyl diphosphate biosynthesis via DXP pathway (isoprenoid biosynthesis) in Shigella flexneri.
